superpathway of diterpene resin acids biosynthesis

Organisms with evidence: Picea abies, Pinus taeda, Abies grandis
Source: PlantCyc 17.0

Reactions in order:
[isopimaric acid biosynthesis]
1. geranylgeranyl pyrophosphate => (+)-copalyl pyrophosphate (EC 5.5.1.12; RXN-4861)
   enzyme: (+)-copalyl diphosphate synthase [Picea abies], encoded by TPS-Iso; evidence: PMID 15310829. Note: A cDNA encoding a diterpene synthase was isolated from seedlings of Picea abies L. Karst. The gene was heterologously expressed into E. coli where it was shown to encode for a protein able to catalyze the conversion of geranylgeranyl pyrophosphate (GGPP)) into (+)-isopimara-7,15-diene [PMID 15310829].
   enzyme: (+)-copalyl diphosphate synthase [Abies grandis], encoded by gg-agi; evidence: PMID 8798524, 8053674. Note: An enzyme with abietadiene synthase activity was isolated from Grand Fir pine stems (Abies grandis). A cDNA clone was isolated from the stem tissue of Grand fir saplings using internal digestion fragments of the enzyme. The cDNA cloned and expressed into E. coli where was to encode a single, bifunctional enzyme that carries out the protonation-initiated cyclization (followed by a methyl migration) of geranylgeranyl pyrophosphate to (+)-copalyl pyrophosphate and the ionizatrion-initiated cyclization of (+)-copalyl pyrophosphate to abieta-7,13-diene.
   enzyme: copalyl diphosphate synthase [Salvia fruticosa], encoded by CDS; evidence: PMID 20333525, 26020634. Note: The CDS gene was identified by searching an EST database prepared from a cDNA library constructed from Salvia fruticosa leaf trichome total RNA for potential diterpene synthases. The gene showed homology to the family of copalyl diphosphate synthases. The highly conserved aspartate-rich DxDD motif, which is required for the protonation-dependent cyclization of GGDP, is present in the gene. The predicted mature version of the gene, lacking a putative chloroplast targeting peptide, was cloned with a His tag and expressed in Escherichia coli. The recombinant protein was affinity purified and incubated with GGDP, and GC-MS analysis identified the dephosphorylated product as as copalol, indicating CDS encodes a EC 5.5.1.12, copalyl diphosphate synthase.
   enzyme: ent-copalyl diphosphate synthase [Selaginella moellendorffii], encoded by CPSKSL1; evidence: PMID 21751328. Note: CPSKSL1 encodes a bifunctional enzyme that catalyzes the bicyclization of GGPP to (-)-ent-copalyl diphosphate as well as the downstream formation of a labdane-type diterpene (13E)-labda-7,13-dien-15-ol. Although the biological function of this enzyme has not yet been studied and the presence of (13E)-labda-7,13-dien-15-ol has not been confirmed in Selaginella, this compound has been found in other plant species including Nicotiana setchellii and Cistus incanus.
   enzyme: (+)-copalyl diphosphate synthase [Pinus taeda], encoded by TPS-LAS; evidence: PMID 15911762, 16497345. Note: A (-)-methyl jasmonate-inducible cDNA was isolated from loblolly pine sapling stems. The gene was heterologously expressed into E. coli where it was shown to encode for a protein able to catalyze the conversion of geranylgeranyl pyrophosphate (GGPP)) into abieta-7,13-diene. In addition to abietadiene, this enzyme converts GGPP into three more diterpenes: levopimaradiene, neoabietadiene and palustradiene. The former is in fact the prevalent product (45.5%), followed by abietadiene (27.6%), neoabietadiene (22.4%) and palustradiene (4.5%).
   enzyme: ent-copalyl diphosphate synthase [Selaginella moellendorffii], encoded by MDS; evidence: PMID 22027823. Note: MDS encodes a bifunctional enzyme that first catalyzes the isomerization of GGPP to (-)-ent-copalyl diphosphate followed by the production of the diterpene miltiradiene.
   enzyme: (+)-copalyl diphosphate synthase [Picea abies], encoded by TPS-LAS; evidence: PMID 15310829. Note: A cDNA encoding a diterpene synthase was isolated from seedlings of Picea abies L. Karst. The gene was heterologously expressed into E. coli where it was shown to encode for a protein able to catalyze the conversion of geranylgeranyl pyrophosphate (GGPP)) into abieta-7,13-diene [PMID 15310829]. In addition to abietadiene, this enzyme converts GGPP into three more diterpenes: levopimaradiene, neoabietadiene and palustradiene. The former is in fact the slightly prevalent product (36.5%), followed by abietadiene (32.1%), neoabietadiene (23.2%) and palustradiene (8.1%). Removal of the transit peptide does not improve expression in E. coli. In fact, the full-length clone has the highest diterpene synthase activity.
2. (+)-copalyl pyrophosphate => (+)-isopimara-7,15-diene + pyrophosphate (EC 4.2.3.44; RXN-8514)
   enzyme: isopimaradiene synthase [Picea abies], encoded by TPS-Iso; evidence: PMID 15310829. Note: A cDNA encoding a diterpene synthase was isolated from seedlings of Picea abies L. Karst. The gene was heterologously expressed into E. coli where it was shown to encode for a protein able to catalyze the conversion of geranylgeranyl pyrophosphate (GGPP)) into (+)-isopimara-7,15-diene [PMID 15310829].
3. H+ + (+)-isopimara-7,15-diene + NADPH + dioxygen => isopimara-7,15-dienol + NADP+ + H2O (EC 1.14.13; RXN-8535)
   no enzyme is linked to this step in the database
4. isopimara-7,15-dienol + a reduced [NADPH-hemoprotein reductase] + dioxygen => isopimaradiene-diol + an oxidized [NADPH-hemoprotein reductase] + H2O (EC 1.14.14; RXN-8536)
   enzyme: isopimaradienol oxidase [Pinus taeda], encoded by CYP720B1; evidence: PMID 15911762, 16497345. Note: A (-)-methyl jasmonate-inducible cDNA was isolated from loblolly pine sapling stems, which catalyzes an array of consecutive oxidation reactions of multiple diterpene alcohol and aldehyde intermediates. Among the tested substrates are: abieta-7,13-dien-18-ol, dehydroabietadienol, isopimara-7,15-dienol, levopimaradienol, abieta-7,13-diene-18-al, dehydroabietadienal and isopimara-7,15-dienal. levopimaradienal could not be tested as this compound was unstable and oxidized to dehydroabietadienal. In addition, neoabietadienol and neoabietadienal were also tested but neither was metabolized by the enzyme, and therefore does not seem to be involved in neoabietic acid biosynthesis, a major resin acid component in loblolly pine. Assays using diterpene alcohols were monitored for the subsequent conversion of the aldehyde into the corresponding diterpene acid. In the case of abieta-7,13-dien-18-ol, abieta-7,13-diene-18-al accumulated predominantly for the first 10 min, suggesting that the aldehyde is not immediately channeled to form abieta-7,13-diene-18-oate. No enzyme activity was detected with abieta-7,13-diene as a substrate.
5. isopimaradiene-diol => isopimara-7,15-dienal + H2O (RXN-8537; spontaneous)
6. isopimara-7,15-dienal + a reduced [NADPH-hemoprotein reductase] + dioxygen => isopimarate + an oxidized [NADPH-hemoprotein reductase] + H2O + H+ (EC 1.14.13; RXN-8538)
   enzyme: isopimaradienal oxidase [Pinus taeda], encoded by CYP720B1; evidence: PMID 15911762, 16497345. Note: A (-)-methyl jasmonate-inducible cDNA was isolated from loblolly pine sapling stems, which catalyzes an array of consecutive oxidation reactions of multiple diterpene alcohol and aldehyde intermediates. Among the tested substrates are: abieta-7,13-dien-18-ol, dehydroabietadienol, isopimara-7,15-dienol, levopimaradienol, abieta-7,13-diene-18-al, dehydroabietadienal and isopimara-7,15-dienal. levopimaradienal could not be tested as this compound was unstable and oxidized to dehydroabietadienal. In addition, neoabietadienol and neoabietadienal were also tested but neither was metabolized by the enzyme, and therefore does not seem to be involved in neoabietic acid biosynthesis, a major resin acid component in loblolly pine. Assays using diterpene alcohols were monitored for the subsequent conversion of the aldehyde into the corresponding diterpene acid. In the case of abieta-7,13-dien-18-ol, abieta-7,13-diene-18-al accumulated predominantly for the first 10 min, suggesting that the aldehyde is not immediately channeled to form abieta-7,13-diene-18-oate. No enzyme activity was detected with abieta-7,13-diene as a substrate.
[dehydroabietic acid biosynthesis]
7. (+)-copalyl pyrophosphate => pyrophosphate + abieta-7,13-diene (EC 4.2.3.18; 4.2.3.18-RXN)
   enzyme: abietadiene synthase [Abies grandis], encoded by gg-agi; evidence: PMID 8798524, 8053674. Note: An enzyme with abietadiene synthase activity was isolated from Grand Fir pine stems (Abies grandis). A cDNA clone was isolated from the stem tissue of Grand fir saplings using internal digestion fragments of the enzyme. The cDNA cloned and expressed into E. coli where was to encode a single, bifunctional enzyme that carries out the protonation-initiated cyclization (followed by a methyl migration) of geranylgeranyl pyrophosphate to (+)-copalyl pyrophosphate and the ionizatrion-initiated cyclization of (+)-copalyl pyrophosphate to abieta-7,13-diene.
   enzyme: abietadiene synthase [Pinus taeda], encoded by TPS-LAS; evidence: PMID 15911762, 16497345. Note: A (-)-methyl jasmonate-inducible cDNA was isolated from loblolly pine sapling stems. The gene was heterologously expressed into E. coli where it was shown to encode for a protein able to catalyze the conversion of geranylgeranyl pyrophosphate (GGPP)) into abieta-7,13-diene. In addition to abietadiene, this enzyme converts GGPP into three more diterpenes: levopimaradiene, neoabietadiene and palustradiene. The former is in fact the prevalent product (45.5%), followed by abietadiene (27.6%), neoabietadiene (22.4%) and palustradiene (4.5%).
   enzyme: abietadiene synthase [Picea abies], encoded by TPS-LAS; evidence: PMID 15310829. Note: A cDNA encoding a diterpene synthase was isolated from seedlings of Picea abies L. Karst. The gene was heterologously expressed into E. coli where it was shown to encode for a protein able to catalyze the conversion of geranylgeranyl pyrophosphate (GGPP)) into abieta-7,13-diene [PMID 15310829]. In addition to abietadiene, this enzyme converts GGPP into three more diterpenes: levopimaradiene, neoabietadiene and palustradiene. The former is in fact the slightly prevalent product (36.5%), followed by abietadiene (32.1%), neoabietadiene (23.2%) and palustradiene (8.1%). Removal of the transit peptide does not improve expression in E. coli. In fact, the full-length clone has the highest diterpene synthase activity.
   follows step 1
8. abieta-7,13-diene + an oxidized electron carrier => abieta-8,11,13-triene + a reduced two electron carrier (RXN-8530)
   no enzyme is linked to this step in the database
9. H+ + abieta-8,11,13-triene + NADPH + dioxygen => dehydroabietadienol + NADP+ + H2O (EC 1.14.13; RXN-8531)
   no enzyme is linked to this step in the database
10. dehydroabietadienol + a reduced [NADPH-hemoprotein reductase] + dioxygen => dehydroabietadiene-diol + an oxidized [NADPH-hemoprotein reductase] + H2O (EC 1.14.13; RXN-8532)
   enzyme: dehydroabietadienol oxidase [Pinus taeda], encoded by CYP720B1; evidence: PMID 15911762, 16497345. Note: A (-)-methyl jasmonate-inducible cDNA was isolated from loblolly pine sapling stems, which catalyzes an array of consecutive oxidation reactions of multiple diterpene alcohol and aldehyde intermediates. Among the tested substrates are: abieta-7,13-dien-18-ol, dehydroabietadienol, isopimara-7,15-dienol, levopimaradienol, abieta-7,13-diene-18-al, dehydroabietadienal and isopimara-7,15-dienal. levopimaradienal could not be tested as this compound was unstable and oxidized to dehydroabietadienal. In addition, neoabietadienol and neoabietadienal were also tested but neither was metabolized by the enzyme, and therefore does not seem to be involved in neoabietic acid biosynthesis, a major resin acid component in loblolly pine. Assays using diterpene alcohols were monitored for the subsequent conversion of the aldehyde into the corresponding diterpene acid. In the case of abieta-7,13-dien-18-ol, abieta-7,13-diene-18-al accumulated predominantly for the first 10 min, suggesting that the aldehyde is not immediately channeled to form abieta-7,13-diene-18-oate. No enzyme activity was detected with abieta-7,13-diene as a substrate.
11. dehydroabietadiene-diol => dehydroabietadienal + H2O (RXN-8533; spontaneous)
12. dehydroabietadienal + a reduced [NADPH-hemoprotein reductase] + dioxygen => dehydroabietate + an oxidized [NADPH-hemoprotein reductase] + H2O + H+ (EC 1.14.13; RXN-8534)
   enzyme: dehydroabietadienal oxidase [Pinus taeda], encoded by CYP720B1; evidence: PMID 15911762, 16497345. Note: A (-)-methyl jasmonate-inducible cDNA was isolated from loblolly pine sapling stems, which catalyzes an array of consecutive oxidation reactions of multiple diterpene alcohol and aldehyde intermediates. Among the tested substrates are: abieta-7,13-dien-18-ol, dehydroabietadienol, isopimara-7,15-dienol, levopimaradienol, abieta-7,13-diene-18-al, dehydroabietadienal and isopimara-7,15-dienal. levopimaradienal could not be tested as this compound was unstable and oxidized to dehydroabietadienal. In addition, neoabietadienol and neoabietadienal were also tested but neither was metabolized by the enzyme, and therefore does not seem to be involved in neoabietic acid biosynthesis, a major resin acid component in loblolly pine. Assays using diterpene alcohols were monitored for the subsequent conversion of the aldehyde into the corresponding diterpene acid. In the case of abieta-7,13-dien-18-ol, abieta-7,13-diene-18-al accumulated predominantly for the first 10 min, suggesting that the aldehyde is not immediately channeled to form abieta-7,13-diene-18-oate. No enzyme activity was detected with abieta-7,13-diene as a substrate.
[levopimaric acid biosynthesis]
13. (+)-copalyl pyrophosphate => levopimaradiene + pyrophosphate (EC 4.2.3.32; RXN-8511)
   enzyme: levopimaradiene synthase [Pinus taeda], encoded by TPS-LAS; evidence: PMID 15911762, 16497345. Note: A (-)-methyl jasmonate-inducible cDNA was isolated from loblolly pine sapling stems. The gene was heterologously expressed into E. coli where it was shown to encode for a protein able to catalyze the conversion of geranylgeranyl pyrophosphate (GGPP)) into abieta-7,13-diene. In addition to abietadiene, this enzyme converts GGPP into three more diterpenes: levopimaradiene, neoabietadiene and palustradiene. The former is in fact the prevalent product (45.5%), followed by abietadiene (27.6%), neoabietadiene (22.4%) and palustradiene (4.5%).
   enzyme: levopimaratadiene synthase [Picea abies], encoded by TPS-LAS; evidence: PMID 15310829. Note: A cDNA encoding a diterpene synthase was isolated from seedlings of Picea abies L. Karst. The gene was heterologously expressed into E. coli where it was shown to encode for a protein able to catalyze the conversion of geranylgeranyl pyrophosphate (GGPP)) into abieta-7,13-diene [PMID 15310829]. In addition to abietadiene, this enzyme converts GGPP into three more diterpenes: levopimaradiene, neoabietadiene and palustradiene. The former is in fact the slightly prevalent product (36.5%), followed by abietadiene (32.1%), neoabietadiene (23.2%) and palustradiene (8.1%). Removal of the transit peptide does not improve expression in E. coli. In fact, the full-length clone has the highest diterpene synthase activity.
   follows step 1
14. H+ + levopimaradiene + NADPH + dioxygen => levopimaradienol + NADP+ + H2O (EC 1.14.13; RXN-8515)
   no enzyme is linked to this step in the database
15. levopimaradienol + a reduced [NADPH-hemoprotein reductase] + dioxygen => levopiramadiene-diol + an oxidized [NADPH-hemoprotein reductase] + H2O (EC 1.14.13; RXN-8517)
   enzyme: levopimaradienol oxidase [Pinus taeda], encoded by CYP720B1; evidence: PMID 15911762, 16497345. Note: A (-)-methyl jasmonate-inducible cDNA was isolated from loblolly pine sapling stems, which catalyzes an array of consecutive oxidation reactions of multiple diterpene alcohol and aldehyde intermediates. Among the tested substrates are: abieta-7,13-dien-18-ol, dehydroabietadienol, isopimara-7,15-dienol, levopimaradienol, abieta-7,13-diene-18-al, dehydroabietadienal and isopimara-7,15-dienal. levopimaradienal could not be tested as this compound was unstable and oxidized to dehydroabietadienal. In addition, neoabietadienol and neoabietadienal were also tested but neither was metabolized by the enzyme, and therefore does not seem to be involved in neoabietic acid biosynthesis, a major resin acid component in loblolly pine. Assays using diterpene alcohols were monitored for the subsequent conversion of the aldehyde into the corresponding diterpene acid. In the case of abieta-7,13-dien-18-ol, abieta-7,13-diene-18-al accumulated predominantly for the first 10 min, suggesting that the aldehyde is not immediately channeled to form abieta-7,13-diene-18-oate. No enzyme activity was detected with abieta-7,13-diene as a substrate.
16. levopiramadiene-diol => levopimaradienal + H2O (RXN-8516; spontaneous)
17. levopimaradienal + a reduced [NADPH-hemoprotein reductase] + dioxygen => levopimaric acid + an oxidized [NADPH-hemoprotein reductase] + H2O + H+ (EC 1.14.13.-; RXN-8518)
   no enzyme is linked to this step in the database
[palustric acid biosynthesis]
18. (+)-copalyl pyrophosphate => palustradiene + pyrophosphate (EC 4.2.3; RXN-8513)
   enzyme: palustradiene synthase [Pinus taeda], encoded by TPS-LAS; evidence: PMID 15911762, 16497345. Note: A (-)-methyl jasmonate-inducible cDNA was isolated from loblolly pine sapling stems. The gene was heterologously expressed into E. coli where it was shown to encode for a protein able to catalyze the conversion of geranylgeranyl pyrophosphate (GGPP)) into abieta-7,13-diene. In addition to abietadiene, this enzyme converts GGPP into three more diterpenes: levopimaradiene, neoabietadiene and palustradiene. The former is in fact the prevalent product (45.5%), followed by abietadiene (27.6%), neoabietadiene (22.4%) and palustradiene (4.5%).
   enzyme: palustradiene synthase [Picea abies], encoded by TPS-LAS; evidence: PMID 15310829. Note: A cDNA encoding a diterpene synthase was isolated from seedlings of Picea abies L. Karst. The gene was heterologously expressed into E. coli where it was shown to encode for a protein able to catalyze the conversion of geranylgeranyl pyrophosphate (GGPP)) into abieta-7,13-diene [PMID 15310829]. In addition to abietadiene, this enzyme converts GGPP into three more diterpenes: levopimaradiene, neoabietadiene and palustradiene. The former is in fact the slightly prevalent product (36.5%), followed by abietadiene (32.1%), neoabietadiene (23.2%) and palustradiene (8.1%). Removal of the transit peptide does not improve expression in E. coli. In fact, the full-length clone has the highest diterpene synthase activity.
   follows step 1
19. H+ + palustradiene + NADPH + dioxygen => palustradienol + NADP+ + H2O (EC 1.14.13; RXN-8523)
   no enzyme is linked to this step in the database
20. H+ + palustradienol + NADPH + dioxygen => palustradiene-diol + NADP+ + H2O (EC 1.14.13; RXN-8524)
   no enzyme is linked to this step in the database
21. palustradiene-diol => palustradienal + H2O (RXN-8525; spontaneous)
22. palustradienal + NADPH + dioxygen => palustric acid + NADP+ + H2O (EC 1.14.13; RXN-8526)
   no enzyme is linked to this step in the database
[neoabietic acid biosynthesis]
23. (+)-copalyl pyrophosphate => neoabietadiene + pyrophosphate (EC 4.2.3.132; RXN-8512)
   enzyme: neoabietadiene synthase [Pinus taeda], encoded by TPS-LAS; evidence: PMID 15911762, 16497345. Note: A (-)-methyl jasmonate-inducible cDNA was isolated from loblolly pine sapling stems. The gene was heterologously expressed into E. coli where it was shown to encode for a protein able to catalyze the conversion of geranylgeranyl pyrophosphate (GGPP)) into abieta-7,13-diene. In addition to abietadiene, this enzyme converts GGPP into three more diterpenes: levopimaradiene, neoabietadiene and palustradiene. The former is in fact the prevalent product (45.5%), followed by abietadiene (27.6%), neoabietadiene (22.4%) and palustradiene (4.5%).
   enzyme: neoabietadiene synthase [Picea abies], encoded by TPS-LAS; evidence: PMID 15310829. Note: A cDNA encoding a diterpene synthase was isolated from seedlings of Picea abies L. Karst. The gene was heterologously expressed into E. coli where it was shown to encode for a protein able to catalyze the conversion of geranylgeranyl pyrophosphate (GGPP)) into abieta-7,13-diene [PMID 15310829]. In addition to abietadiene, this enzyme converts GGPP into three more diterpenes: levopimaradiene, neoabietadiene and palustradiene. The former is in fact the slightly prevalent product (36.5%), followed by abietadiene (32.1%), neoabietadiene (23.2%) and palustradiene (8.1%). Removal of the transit peptide does not improve expression in E. coli. In fact, the full-length clone has the highest diterpene synthase activity.
   follows step 1
24. H+ + neoabietadiene + NADPH + dioxygen => neoabietadienol + NADP+ + H2O (EC 1.14.13; RXN-8519)
   no enzyme is linked to this step in the database
25. H+ + neoabietadienol + NADPH + dioxygen => neoabietadiene-diol + NADP+ + H2O (EC 1.14.13; RXN-8520)
   no enzyme is linked to this step in the database
26. neoabietadiene-diol => neoabietadienal + H2O (RXN-8521; spontaneous)
27. neoabietadienal + NADPH + dioxygen => neoabietic acid + NADP+ + H2O (EC 1.14.13; RXN-8522)
   no enzyme is linked to this step in the database
[abietic acid biosynthesis]
28. abieta-7,13-diene + dioxygen + a reduced [NADPH-hemoprotein reductase] => abieta-7,13-dien-18-ol + H2O + an oxidized [NADPH-hemoprotein reductase] (EC 1.14.14.144; RXN-8507)
   no enzyme is linked to this step in the database
   follows step 7
29. abieta-7,13-dien-18-ol + a reduced [NADPH-hemoprotein reductase] + dioxygen => abieta-7,13-dien-18,18-diol + an oxidized [NADPH-hemoprotein reductase] + H2O (EC 1.14.13.109; RXN-8508)
   enzyme: abietadienol oxidase [Pinus taeda], encoded by CYP720B1; evidence: PMID 15911762, 16497345. Note: A (-)-methyl jasmonate-inducible cDNA was isolated from loblolly pine sapling stems, which catalyzes an array of consecutive oxidation reactions of multiple diterpene alcohol and aldehyde intermediates. Among the tested substrates are: abieta-7,13-dien-18-ol, dehydroabietadienol, isopimara-7,15-dienol, levopimaradienol, abieta-7,13-diene-18-al, dehydroabietadienal and isopimara-7,15-dienal. levopimaradienal could not be tested as this compound was unstable and oxidized to dehydroabietadienal. In addition, neoabietadienol and neoabietadienal were also tested but neither was metabolized by the enzyme, and therefore does not seem to be involved in neoabietic acid biosynthesis, a major resin acid component in loblolly pine. Assays using diterpene alcohols were monitored for the subsequent conversion of the aldehyde into the corresponding diterpene acid. In the case of abieta-7,13-dien-18-ol, abieta-7,13-diene-18-al accumulated predominantly for the first 10 min, suggesting that the aldehyde is not immediately channeled to form abieta-7,13-diene-18-oate. No enzyme activity was detected with abieta-7,13-diene as a substrate.
30. abieta-7,13-dien-18,18-diol => abieta-7,13-diene-18-al + H2O (RXN-8509; spontaneous)
31. abieta-7,13-diene-18-al + H2O + NAD+ => abieta-7,13-diene-18-oate + NADH + H+ (EC 1.2.1.74; RXN-10624)
   enzyme: abietadienal dehydrogenase [Abies grandis], gene not recorded; located in cytosol; evidence: PMID 8311462, 12232380. Note: abietadienal dehydrogenase catalyzes the last step of the pathway of abieta-7,13-diene-18-oate biosynthesis. abietadienal dehydrogenase activity has been demonstrated in cell-free stem extracts of Abies grandis. The activity was present in the cytoplasm and required NAD+ as cofactor, but did not require oxygen and was not inhibited by carbon monoxide, indicating that it is catalyzed by an operationally soluble aldehyde dehydrogenase, and not a P450 hydroxylase. Additional studies found that, unlike the hydroxylases that catalyze the two reactions upstream in the pathway, this enzyme is not inducible by wounding and is expressed constitutively at a high level. This suggests that the enzyme is not efficiently coupled to the earlier steps of the pathway.
32. abieta-7,13-diene-18-al + a reduced [NADPH-hemoprotein reductase] + dioxygen => abieta-7,13-diene-18-oate + an oxidized [NADPH-hemoprotein reductase] + H2O + H+ (EC 1.14.13; RXN-8510)
   enzyme: abietadienal oxidase [Pinus taeda], encoded by CYP720B1; evidence: PMID 15911762, 16497345. Note: A (-)-methyl jasmonate-inducible cDNA was isolated from loblolly pine sapling stems, which catalyzes an array of consecutive oxidation reactions of multiple diterpene alcohol and aldehyde intermediates. Among the tested substrates are: abieta-7,13-dien-18-ol, dehydroabietadienol, isopimara-7,15-dienol, levopimaradienol, abieta-7,13-diene-18-al, dehydroabietadienal and isopimara-7,15-dienal. levopimaradienal could not be tested as this compound was unstable and oxidized to dehydroabietadienal. In addition, neoabietadienol and neoabietadienal were also tested but neither was metabolized by the enzyme, and therefore does not seem to be involved in neoabietic acid biosynthesis, a major resin acid component in loblolly pine. Assays using diterpene alcohols were monitored for the subsequent conversion of the aldehyde into the corresponding diterpene acid. In the case of abieta-7,13-dien-18-ol, abieta-7,13-diene-18-al accumulated predominantly for the first 10 min, suggesting that the aldehyde is not immediately channeled to form abieta-7,13-diene-18-oate. No enzyme activity was detected with abieta-7,13-diene as a substrate.
   follows step 30

Genes (7): TPS-Iso, gg-agi, CDS, CPSKSL1, TPS-LAS, MDS, CYP720B1

Identifier: PWY-5416
Pathway class: Resin Acid Biosynthesis
Sub-pathways: isopimaric acid biosynthesis; dehydroabietic acid biosynthesis; levopimaric acid biosynthesis; palustric acid biosynthesis; neoabietic acid biosynthesis; abietic acid biosynthesis
Expected taxonomic range: Pinidae
References: PMID 15911762, 11337413, 16497345, 8053674, 17082986, 11269960, 11105567, 16848519, 10748716, 11112547, 8135873, 9428161, 7887603

Summary:
General Information: Oleoresin (also simply termed 'resin' or 'pitch') is a viscous secretion common in coniferous trees, which is involved in the chemical and physical defense of conifers against predators (such as bettles and fungal pathogens). The accumulated resin is released upon tissue injury and/or produced at the site of infestation (for review, see [PMID 11337413]). The predator is killed, encased in resin and expelled from the bore point of entry (a process called 'pitching out'). This process has the dual function of killing and expelling the predator, but also to form a physical barrier around the wound through evaporation of the oleoresin turpentine which allows the resin acids to seal the wound. Oleoresin is composed in roughly equal parts of volatile turpentine (a mixture of monoterpenes and sesquiterpenes) and rosin (also known as diterpene resin acids). The exact composition of turpentine and rosin varies from one conifer species to the next, as well as depending on the resin-producing tissue analyzed [PMID 11337413]. The main constituents of these fractions have been regrouped in the following pathways: superpathway of oleoresin turpentine biosynthesis and superpathway of diterpene resin acids biosynthesis. Diterpene resin acids (DRAs) are major constituents of conifer oleoresin. They play important roles in conifer defense against insects (e.g. bark boring beetle) and microbial pathogens. DRAs are usually classified into two main categories: abietanes and pimaranes. Abietane-type diterpenes have been known to possess a variety of biological activities, such as antibacterial, cardiovascular [PMID 11105567], antioxidant [PMID 16848519] and aldose reductase and α-glucosidase inhibitory activities [PMID 10748716]. DRAs of the abietane family, characterized by the perhydrophenanthrene-type tricyclic ring structure of normal absolute configuration (C10 β-methyl) with an isopropyl group at C13 of the C ring, are the principal constituents of the rosin fraction of grand fir (Abies grandis) oleoresin [PMID 11112547]. Pimarene-type diterpenes have been involved in a variety of biological processes: inhibition of platelet formation [PMID 8135873], antimicrobial activity [PMID 9428161], or anti-inflammatory agents [PMID 9428161] (for review, see [PMID 8135873]). Naturally occurring resin acids are liberated from wood during pulping and are toxic to fish and microorganisms [PMID 7887603].
